Mechanism of physical exercise therapy
Physical exercise therapy as an anti-aging strategy for osteosarcopenia: a narrative review. Ting ting Liu, et al. Front Aging. 2026 May 28;7(NA). PMC13253971, F2

The mechanism of physical exercise therapy. The abbreviations in the figure mean calcium ion/calcineurin-nuclear factor of activated T-cells (Ca2+/calcineurin–NFAT). PCNA clamp associated factor (PCLAF). L-β-aminoisobutyric acid (L-BAIBA). This schematic illustrates the integrated regulatory mechanisms underlying musculoskeletal homeostasis during aging. Mechanical stimuli activate signaling pathways such as FAK/YAP/TAZ and Ca2+/calcineurin–NFAT to coordinate bone formation and muscle structural stability. Concurrently, the endocrine and muscle–bone factor network, including myokines and antioxidant signaling (NRF2), mediates cross-talk between skeletal muscle and bone. In addition, energy metabolism and mitochondrial homeostasis, regulated by the SIRT1/AMPK/PGC-1α axis, support mitochondrial biogenesis, protein synthesis, and satellite cell regeneration. Together, these interconnected pathways contribute to maintaining muscle–bone integrity and counteracting age-related musculoskeletal degeneration

Possible Homo sapiens genes, matched automatically to the figure's text: CA3, PCLAF, SIRT1
